Pathway: peptidoglycan biosynthesis
Organism: Mycobacterium tuberculosis (strain ATCC 25177 / H37Ra)

Class: Cell wall biogenesis

Member: D-alanine--D-alanine ligase, gene ddl (MRA_3010), UniProt A5U6Z2, EC 6.3.2.4
  2 D-alanine + ATP = D-alanyl-D-alanine + ADP + phosphate + H(+) [RHEA:11224]
  Cofactors: Mg(2+), Mn(2+)
  Location: Cytoplasm
  Function: Cell wall formation.
  Evidence for the pathway: by sequence model
Member: Phospho-N-acetylmuramoyl-pentapeptide-transferase, gene mraY (MRA_2171), UniProt A5U4I3, EC 2.7.8.13
  UDP-N-acetyl-alpha-D-muramoyl-L-alanyl-gamma-D-glutamyl-meso-2,6-diaminopimeloyl-D-alanyl-D-alanine + di-trans,octa-cis-undecaprenyl phosphate = di-trans,octa-cis-undecaprenyl diphospho-N-acetyl-alpha-D-muramoyl-L-alanyl-D-glutamyl-meso-2,6-diaminopimeloyl-D-alanyl-D-alanine + UMP [RHEA:28386]
  Cofactors: Mg(2+)
  Location: Cell membrane; Multi-pass membrane protein
  Function: Catalyzes the initial step of the lipid cycle reactions in the biosynthesis of the cell wall peptidoglycan: transfers peptidoglycan precursor phospho-MurNAc-pentapeptide from UDP-MurNAc-pentapeptide onto the lipid carrier undecaprenyl phosphate, yielding undecaprenyl-pyrophosphoryl-MurNAc-pentapeptide, known as lipid I.
  Evidence for the pathway: by sequence model
Member: UDP-N-acetylenolpyruvoylglucosamine reductase, gene murB (MRA_0489), UniProt A5TZL0, EC 1.3.1.98
  UDP-N-acetyl-alpha-D-muramate + NADP(+) = UDP-N-acetyl-3-O-(1-carboxyvinyl)-alpha-D-glucosamine + NADPH + H(+) [RHEA:12248]
  Cofactors: FAD
  Location: Cytoplasm
  Function: Cell wall formation.
  Evidence for the pathway: by sequence model
Member: UDP-N-acetylmuramate--L-alanine ligase, gene murC (MRA_2167), UniProt A5U4H9, EC 6.3.2.8
  UDP-N-acetyl-alpha-D-muramate + L-alanine + ATP = UDP-N-acetyl-alpha-D-muramoyl-L-alanine + ADP + phosphate + H(+) [RHEA:23372]
  Location: Cytoplasm
  Evidence for the pathway: by sequence model
Member: UDP-N-acetylmuramoylalanine--D-glutamate ligase, gene murD (MRA_2170), UniProt A5U4I2, EC 6.3.2.9
  UDP-N-acetyl-alpha-D-muramoyl-L-alanine + D-glutamate + ATP = UDP-N-acetyl-alpha-D-muramoyl-L-alanyl-D-glutamate + ADP + phosphate + H(+) [RHEA:16429]
  Location: Cytoplasm
  Function: Cell wall formation. Catalyzes the addition of glutamate to the nucleotide precursor UDP-N-acetylmuramoyl-L-alanine (UMA).
  Evidence for the pathway: by sequence model
Member: UDP-N-acetylglucosamine--N-acetylmuramyl-(pentapeptide) pyrophosphoryl-undecaprenol N-acetylglucosamine transferase, gene murG (MRA_2168), UniProt A5U4I0, EC 2.4.1.227
  di-trans,octa-cis-undecaprenyl diphospho-N-acetyl-alpha-D-muramoyl-L-alanyl-D-glutamyl-meso-2,6-diaminopimeloyl-D-alanyl-D-alanine + UDP-N-acetyl-alpha-D-glucosamine = di-trans,octa-cis-undecaprenyl diphospho-[N-acetyl-alpha-D-glucosaminyl-(1->4)]-N-acetyl-alpha-D-muramoyl-L-alanyl-D-glutamyl-meso-2,6-diaminopimeloyl-D-alanyl-D-alanine + UDP + H(+) [RHEA:31227]
  Location: Cell membrane; Peripheral membrane protein; Cytoplasmic side
  Function: Cell wall formation. Catalyzes the transfer of a GlcNAc subunit on undecaprenyl-pyrophosphoryl-MurNAc-pentapeptide (lipid intermediate I) to form undecaprenyl-pyrophosphoryl-MurNAc-(pentapeptide)GlcNAc (lipid intermediate II).
  Evidence for the pathway: by sequence model
Member: Glutamate racemase, gene murI (MRA_1346), UniProt A5U238, EC 5.1.1.3
  L-glutamate = D-glutamate [RHEA:12813]
  Function: Provides the (R)-glutamate required for cell wall biosynthesis.
  Evidence for the pathway: by sequence model
